L-valine biosynthesis in Cereibacter sphaeroides (strain KD131 / KCTC 12085) (Rhodobacter sphaeroides)

Class: Amino-acid biosynthesis

Sub-pathway: L-valine from pyruvate
Step 2 of 4: Ketol-acid reductoisomerase (NADP(+)), gene ilvC (RSKD131_0175), UniProt B9KM37, EC 1.1.1.86
  (2R)-2,3-dihydroxy-3-methylbutanoate + NADP(+) = (2S)-2-acetolactate + NADPH + H(+) [RHEA:22068]
  (2R,3R)-2,3-dihydroxy-3-methylpentanoate + NADP(+) = (S)-2-ethyl-2-hydroxy-3-oxobutanoate + NADPH + H(+) [RHEA:13493]
  Cofactors: Mg(2+)
  Function: Involved in the biosynthesis of branched-chain amino acids (BCAA). Catalyzes an alkyl-migration followed by a ketol-acid reduction of (S)-2-acetolactate (S2AL) to yield (R)-2,3-dihydroxy-isovalerate. In the isomerase reaction, S2AL is rearranged via a Mg-dependent methyl migration to produce 3-hydroxy-3-methyl-2-ketobutyrate (HMKB). In the reductase reaction, this 2-ketoacid undergoes a metal-dependent reduction by NADPH to yield (R)-2,3-dihydroxy-isovalerate.
  Evidence for the pathway: by sequence model
